TMEM223
Organism: Homo sapiens
Identifier: A0PJW6
Protein name: Transmembrane protein 223

Regulation collected from pathway and interaction resources:
1. FOXP3 (Forkhead box protein P3) regulates transcription of TMEM223 [HTRIdb; PMID 20554955]

Intercellular roles and location: intracellular, transmembrane, transmembrane predicted